Text mining of the figure suggests these Homo sapiens genes: PSD2, PC, CDS1

Caption: Aminoglycerophospholipid biosynthetic pathways in yeast, Saccharomyces cerevisiae. The three major pathways for PE biosynthesis are (1) mitochondrial decarboxylation of PS by Psd1, (2) endosomal decarboxylation of PS by Psd2, and (3) incorporation of Etn via the CDP–Etn Kennedy pathway. The two major pathways for PC biosynthesis are (1) methylation of PE by Pem1 and Pem2 and (2) incorporation of Cho via the CDP–Cho Kennedy pathway. Phosphatidylserine is biosynthesized from PA in a two-step reaction involving CDP–DAG synthesis followed by the addition of serine by Cho1. ADP, adenosine diphosphate; ATP, adenosine triphosphate; CDP, cytidine diphosphate; Cho, choline; CMP, cytidine monophosphate; CTP, cytidine triphosphate; DAG, diacylglycerol; Etn, ethanolamine; PA, phosphatidic acid; PC, phosphatidylcholine; PE, phosphatidylethanolamine; PPi, pyrophosphate; PS, phosphatidylserine; SAH, S-adenosylhomocysteine; SAM, S-adenosylmethionine.
Paper: Choline restores respiration in Psd1-deficient yeast by replenishing mitochondrial phosphatidylethanolamine. Donna M. Iadarola, et al. J Biol Chem. 2021;296:100539. PMC8054189, F1
Pathway figure: Aminoglycerophospholipid biosynthetic pathways in yeast, Saccharomyces cerevisiae
